Curated chemical-gene interactions, Comparative Toxicogenomics Database
Organism: Rattus norvegicus

The compound results in decreased expression of mRNA:
- Adnp (PMID 18375135)
- Ptgs2 (PMID 10691779)

The compound results in increased activity of:
- A2m (PMID 19240864)

The compound results in decreased expression of protein:
- Adnp (PMID 18375135)

The compound results in decreased activity of protein:
- Nos1 (PMID 15556163)

Interactions in context:
- the compound inhibits the reaction [[EDN1 protein binds to and results in increased activity of EDNRB protein] which results in increased activity of NOS1 protein] (PMID 15245872)
- the compound inhibits the reaction [[EDN3 protein binds to and results in increased activity of EDNRB protein] which results in increased activity of NOS1 protein] (PMID 15245872)
- [the compound results in decreased chemical synthesis of Nitric Oxide] inhibits the reaction [Paraquat affects the localization of GAPDH protein] (PMID 20478973)
- [the compound co-treated with pimagedine] promotes the reaction [Capsaicin results in increased expression of GFAP protein] (PMID 20826152)
- [the compound co-treated with pimagedine] results in increased expression of GFAP protein (PMID 20826152)
- the compound inhibits the reaction [Capsaicin results in increased expression of GFAP protein] (PMID 20826152)
- the compound inhibits the reaction [[INS1 protein co-treated with Glucose] results in increased transport of Zinc] (PMID 18545258)
- the compound inhibits the reaction [Mevinphos results in increased expression of PRKG1 protein] (PMID 15617736)
- the compound affects the reaction [Sodium affects the expression of PTGS2 mRNA] (PMID 10894794)
- the compound inhibits the reaction [Sodium results in decreased expression of PTGS2 protein] (PMID 10894794)
- the compound inhibits the reaction [Paraquat affects the localization of SIAH1A protein] (PMID 20478973)
- [the compound results in decreased chemical synthesis of Nitric Oxide] inhibits the reaction [Paraquat results in increased phosphorylation of TP53 protein] (PMID 20478973)

Effects on cell and tissue processes:
- the compound inhibits the reaction [trimethyltin results in increased cell death], in Cerebellum, Neurons, Cells, Cultured (PMID 11835622)
- the compound inhibits the reaction [cobaltous chloride results in decreased cell population proliferation], in PC12 Cells (PMID 23624824)
- the compound results in increased negative regulation of nitric-oxide synthase activity, in Brain, Subcellular Fractions (PMID 15075382)
- [the compound results in increased negative regulation of nitric-oxide synthase activity] which results in decreased chemical synthesis of Citrulline, in Brain, Subcellular Fractions (PMID 15075382)

Compound: 7-nitroindazole (MeSH C080122)
